Indomethacin (part 2 of 3)
Mus musculus, Comparative Toxicogenomics Database, MeSH D007213

- hispidulin inhibits the reaction [[1-Methyl-3-isobutylxanthine co-treated with Dexamethasone co-treated with INS protein co-treated with Indomethacin] results in increased expression of PPARG mRNA] (PMID 30055130)
- hispidulin inhibits the reaction [[1-Methyl-3-isobutylxanthine co-treated with Dexamethasone co-treated with INS protein co-treated with Indomethacin] results in increased expression of PPARG protein] (PMID 30055130)
- [INS protein co-treated with Dexamethasone co-treated with 1-Methyl-3-isobutylxanthine co-treated with Rosiglitazone co-treated with Indomethacin] results in increased activity of NFE2L2 protein (PMID 33412187)
- [INS protein co-treated with Dexamethasone co-treated with 1-Methyl-3-isobutylxanthine co-treated with Rosiglitazone co-treated with Indomethacin] results in increased expression of NQO1 mRNA (PMID 33412187)
- [INS protein co-treated with Dexamethasone co-treated with 1-Methyl-3-isobutylxanthine co-treated with Rosiglitazone co-treated with Indomethacin] results in increased expression of PPARG mRNA (PMID 33412187)
- [INS protein co-treated with Dexamethasone co-treated with 1-Methyl-3-isobutylxanthine co-treated with Rosiglitazone co-treated with Indomethacin] results in increased expression of PPARG mRNA alternative form (PMID 33412187)
- [INS protein co-treated with Dexamethasone co-treated with 1-Methyl-3-isobutylxanthine co-treated with Rosiglitazone co-treated with Indomethacin] results in increased expression of PPARG protein (PMID 33412187)
- Rifampin inhibits the reaction [[INS protein co-treated with Dexamethasone co-treated with 1-Methyl-3-isobutylxanthine co-treated with Rosiglitazone co-treated with Indomethacin] results in increased expression of PPARG mRNA] (PMID 33412187)
- Rifampin inhibits the reaction [[INS protein co-treated with Dexamethasone co-treated with 1-Methyl-3-isobutylxanthine co-treated with Rosiglitazone co-treated with Indomethacin] results in increased expression of PPARG mRNA alternative form] (PMID 33412187)
- Rifampin inhibits the reaction [[INS protein co-treated with Dexamethasone co-treated with 1-Methyl-3-isobutylxanthine co-treated with Rosiglitazone co-treated with Indomethacin] results in increased expression of PPARG protein] (PMID 33412187)
- Indomethacin results in increased expression of [ITGAM protein binds to ITGB2 protein] (PMID 10761979)
- ITGB2 protein affects the susceptibility to Indomethacin (PMID 10486359)
- Indomethacin inhibits the reaction [Tetrachlorodibenzodioxin results in decreased expression of KCNJ1 mRNA] (PMID 19782052)
- Indomethacin inhibits the reaction [Mustard Gas results in decreased expression of KIF1B mRNA] (PMID 16377760)
- Indomethacin inhibits the reaction [Nickel results in increased expression of LDHA mRNA] (PMID 27452194)
- Indomethacin promotes the reaction [LDLR gene mutant form results in decreased susceptibility to Arachidonic Acid] (PMID 20530721)
- Indomethacin inhibits the reaction [Carrageenan results in increased phosphorylation of MAPK1 protein] (PMID 26418808)
- Indomethacin results in decreased phosphorylation of and results in decreased activity of MAPK1 protein (PMID 10993886)
- Indomethacin inhibits the reaction [Carrageenan results in increased phosphorylation of MAPK3 protein] (PMID 26418808)
- Indomethacin results in decreased phosphorylation of and results in decreased activity of MAPK3 protein (PMID 10993886)
- [Indomethacin co-treated with Medroxyprogesterone Acetate] results in decreased activity of MMP2 protein (PMID 16537180)
- [Indomethacin co-treated with Medroxyprogesterone Acetate] results in decreased activity of MMP9 protein (PMID 16537180)
- Indomethacin inhibits the reaction [Croton Oil results in increased expression of MMP9 protein] (PMID 14515793)
- Indomethacin inhibits the reaction [Tetradecanoylphorbol Acetate results in increased expression of and results in increased activity of MMP9 protein] (PMID 14515793)
- Dexamethasone inhibits the reaction [Indomethacin results in increased activity of MPO protein] (PMID 15138204)
- Domperidone inhibits the reaction [Indomethacin results in increased activity of MPO protein] (PMID 21691039)
- fucoidan inhibits the reaction [Indomethacin results in increased activity of MPO protein] (PMID 15138204)
- (glycyl-glycyl)GLP-2 inhibits the reaction [Indomethacin results in increased activity of MPO protein] (PMID 10567023)
- Indomethacin inhibits the reaction [Tetradecanoylphorbol Acetate results in increased activity of MPO protein] (PMID 16716910)
- Metoclopramide inhibits the reaction [Indomethacin results in increased activity of MPO protein] (PMID 21691039)
- rebamipide inhibits the reaction [Indomethacin results in increased activity of MPO protein] (PMID 16184426)
- Thalidomide inhibits the reaction [Indomethacin results in increased activity of MPO protein] (PMID 15138204)
- Famotidine inhibits the reaction [Indomethacin results in increased expression of MYD88 protein] (PMID 38447874)
- Quercetin analog inhibits the reaction [Indomethacin results in increased expression of MYD88 protein] (PMID 38447874)
- Quercetin inhibits the reaction [Indomethacin results in increased expression of MYD88 protein] (PMID 38447874)
- Famotidine inhibits the reaction [Indomethacin results in increased expression of NFKB1 protein] (PMID 38447874)
- Quercetin analog inhibits the reaction [Indomethacin results in increased expression of NFKB1 protein] (PMID 38447874)
- Quercetin inhibits the reaction [Indomethacin results in increased expression of NFKB1 protein] (PMID 38447874)
- Famotidine inhibits the reaction [Indomethacin results in increased expression of NFKB2 mRNA] (PMID 38447874)
- Quercetin analog inhibits the reaction [Indomethacin results in increased expression of NFKB2 mRNA] (PMID 38447874)
- Quercetin inhibits the reaction [Indomethacin results in increased expression of NFKB2 mRNA] (PMID 38447874)
- Indomethacin inhibits the reaction [TNF protein results in increased degradation of NFKBIB protein] (PMID 18799549)
- Berberine inhibits the reaction [[Water deficiency co-treated with NG-Nitroarginine Methyl Ester co-treated with Indomethacin co-treated with Iohexol] results in increased expression of NLRP3 mRNA] (PMID 38705399)
- Berberine inhibits the reaction [[Water deficiency co-treated with NG-Nitroarginine Methyl Ester co-treated with Indomethacin co-treated with Iohexol] results in increased expression of NLRP3 protein] (PMID 38705399)
- TLR4 promotes the reaction [Indomethacin results in increased expression of NLRP3 mRNA] (PMID 26349656)
- [Water deficiency co-treated with NG-Nitroarginine Methyl Ester co-treated with Indomethacin co-treated with Iohexol] results in increased expression of NLRP3 mRNA (PMID 38705399)
- [Water deficiency co-treated with NG-Nitroarginine Methyl Ester co-treated with Indomethacin co-treated with Iohexol] results in increased expression of NLRP3 protein (PMID 38705399)
- [Dexamethasone co-treated with Indomethacin] results in decreased expression of NOS1 protein (PMID 18030227)
- 3-methylsydnone-5-nitrosimine inhibits the reaction [NOS2 gene mutant form results in decreased susceptibility to Indomethacin] (PMID 10964977)
- [Dexamethasone co-treated with Indomethacin] results in decreased expression of NOS2 protein (PMID 18030227)
- Domperidone inhibits the reaction [Indomethacin results in increased expression of NOS2 mRNA] (PMID 21691039)
- Indomethacin inhibits the reaction [Carrageenan results in increased expression of NOS2 protein] (PMID 26418808)
- Indomethacin inhibits the reaction [[Galactosamine co-treated with Lipopolysaccharides] results in increased expression of NOS2 mRNA] (PMID 22107987)
- Indomethacin inhibits the reaction [[Galactosamine co-treated with Lipopolysaccharides] results in increased expression of NOS2 protein] (PMID 22107987)
- Metoclopramide inhibits the reaction [Indomethacin results in increased expression of NOS2 mRNA] (PMID 21691039)
- NOS2 protein affects the susceptibility to Indomethacin (PMID 10964977, 15138204)
- [Dexamethasone co-treated with Indomethacin] results in decreased expression of NOS3 protein (PMID 18030227)
- Indomethacin inhibits the reaction [Mustard Gas results in increased expression of PPBP mRNA] (PMID 16377760)
- Indomethacin promotes the reaction [PRKN gene mutant form results in increased susceptibility to Rotenone] (PMID 16573651)
- [Indomethacin binds to PTGDR2 protein] which results in decreased abundance of Cyclic AMP (PMID 15563582)
- Indomethacin inhibits the reaction [Prostaglandin D2 binds to PTGDR2 protein] (PMID 12721327, 15563582)
- allylpyrocatechol inhibits the reaction [Indomethacin results in decreased expression of PTGS1 protein] (PMID 18431645)
- Indomethacin inhibits the reaction [[Galactosamine co-treated with Lipopolysaccharides] results in decreased expression of PTGS1 mRNA] (PMID 22107987)
- Indomethacin promotes the reaction [lipopolysaccharide, Escherichia coli O111 B4 results in decreased expression of PTGS1 protein] (PMID 21513785)
- malabaricone B inhibits the reaction [Indomethacin results in decreased expression of PTGS1 protein] (PMID 17977527)
- malabaricone C inhibits the reaction [Indomethacin results in decreased expression of PTGS1 protein] (PMID 17977527)
- Plant Extracts inhibits the reaction [Indomethacin results in decreased expression of PTGS1 protein] (PMID 18237397)
- allylpyrocatechol inhibits the reaction [Indomethacin results in decreased expression of PTGS2 protein] (PMID 18431645)
- butaprost inhibits the reaction [[Indomethacin results in decreased activity of PTGS2 protein] which results in decreased phosphorylation of STAT3 protein] (PMID 21268125)
- Dinoprostone inhibits the reaction [Indomethacin inhibits the reaction [Lipopolysaccharides results in increased expression of PTGS2 protein]] (PMID 24003391)
- Dinoprostone inhibits the reaction [[Indomethacin results in decreased activity of PTGS2 protein] which results in decreased phosphorylation of STAT3 protein] (PMID 21268125)
- Famotidine inhibits the reaction [Indomethacin results in decreased expression of PTGS2 mRNA] (PMID 38447874)
- Indomethacin analog binds to and results in decreased activity of PTGS2 protein (PMID 12135387)
- Indomethacin inhibits the reaction [Carrageenan results in increased expression of PTGS2 protein] (PMID 26418808)
- Indomethacin inhibits the reaction [[Galactosamine co-treated with Lipopolysaccharides] results in increased expression of PTGS2 mRNA] (PMID 22107987)
- Indomethacin inhibits the reaction [[Galactosamine co-treated with Lipopolysaccharides] results in increased expression of PTGS2 protein] (PMID 22107987)
- Indomethacin inhibits the reaction [lipopolysaccharide, Escherichia coli O111 B4 results in increased expression of PTGS2 mRNA] (PMID 21513785)
- Indomethacin inhibits the reaction [lipopolysaccharide, Escherichia coli O111 B4 results in increased expression of PTGS2 protein] (PMID 21513785)
- Indomethacin inhibits the reaction [Lipopolysaccharides results in increased expression of PTGS2 protein] (PMID 24003391)
- Indomethacin inhibits the reaction [soluble tachyzoite antigen, Toxoplasma gondii results in increased expression of PTGS2 mRNA] (PMID 18305957)
- Indomethacin inhibits the reaction [[soluble tachyzoite antigen, Toxoplasma gondii results in increased expression of PTGS2 mRNA] which results in increased abundance of Dinoprostone] (PMID 18305957)
- Indomethacin inhibits the reaction [Tetrachlorodibenzodioxin results in increased activity of PTGS2 protein] (PMID 18617548)
- Indomethacin promotes the reaction [deoxynivalenol results in increased expression of PTGS2 protein] (PMID 12377986)
- [Indomethacin results in decreased activity of PTGS2 protein] which results in decreased phosphorylation of STAT3 protein (PMID 21268125)
- malabaricone B inhibits the reaction [Indomethacin results in decreased expression of PTGS2 protein] (PMID 17977527)
- malabaricone C inhibits the reaction [Indomethacin results in decreased expression of PTGS2 protein] (PMID 17977527)
- oren gedoku to inhibits the reaction [Indomethacin results in decreased expression of PTGS2 protein] (PMID 17329845)
- Plant Extracts inhibits the reaction [Indomethacin results in decreased expression of PTGS2 protein] (PMID 18237397)
- Quercetin analog inhibits the reaction [Indomethacin results in decreased expression of PTGS2 mRNA] (PMID 38447874)
- Quercetin inhibits the reaction [Indomethacin results in decreased expression of PTGS2 mRNA] (PMID 38447874)
- Berberine inhibits the reaction [[Water deficiency co-treated with NG-Nitroarginine Methyl Ester co-treated with Indomethacin co-treated with Iohexol] results in increased expression of PYCARD mRNA] (PMID 38705399)
- [Water deficiency co-treated with NG-Nitroarginine Methyl Ester co-treated with Indomethacin co-treated with Iohexol] results in increased expression of PYCARD mRNA (PMID 38705399)
- SELP protein affects the susceptibility to Indomethacin (PMID 10486359)
- Indomethacin inhibits the reaction [Tetrachlorodibenzodioxin results in decreased expression of SLC12A1 mRNA] (PMID 19782052)
- Indomethacin inhibits the reaction [Tetrachlorodibenzodioxin results in increased expression of SLC12A1 mRNA] (PMID 18617548)
- Indomethacin inhibits the reaction [Nickel results in increased expression of SLC16A3 mRNA] (PMID 27452194)
- Indomethacin inhibits the reaction [Nickel results in increased expression of SLC2A1 mRNA] (PMID 27452194)
- (glycyl-glycyl)GLP-2 inhibits the reaction [Indomethacin results in decreased expression of SLC2A2 mRNA] (PMID 10567023)
- Indomethacin affects the reaction [SOD2 protein affects the susceptibility to Acetylcholine] (PMID 20304815)
- Indomethacin promotes the reaction [Trinitrobenzenesulfonic Acid results in increased expression of SPARC mRNA] (PMID 17994277)
- [Berberine co-treated with Water deficiency co-treated with NG-Nitroarginine Methyl Ester co-treated with Indomethacin co-treated with Iohexol] results in increased expression of SQSTM1 protein (PMID 38705399)
- Famotidine inhibits the reaction [Indomethacin results in increased expression of TLR4 protein] (PMID 38447874)
- Quercetin analog inhibits the reaction [Indomethacin results in increased expression of TLR4 protein] (PMID 38447874)
- Berberine inhibits the reaction [[Water deficiency co-treated with NG-Nitroarginine Methyl Ester co-treated with Indomethacin co-treated with Iohexol] results in increased expression of TNF mRNA] (PMID 38705399)
- cobaltiprotoporphyrin inhibits the reaction [Indomethacin results in increased expression of TNF protein] (PMID 21873894)
- (glycyl-glycyl)GLP-2 inhibits the reaction [Indomethacin results in increased expression of TNF protein] (PMID 10567023)
- [Indomethacin co-treated with Lipopolysaccharides] results in increased secretion of TNF protein (PMID 17328244)
- Indomethacin inhibits the reaction [Carrageenan results in increased secretion of TNF protein] (PMID 29499192)
- Indomethacin inhibits the reaction [[Galactosamine co-treated with Lipopolysaccharides] results in increased expression of TNF mRNA] (PMID 22107987)
- Indomethacin inhibits the reaction [Tetradecanoylphorbol Acetate results in increased expression of TNF protein] (PMID 12604694)
- Indomethacin promotes the reaction [endotoxin, Escherichia coli results in increased secretion of TNF protein] (PMID 15060681)
- Indomethacin promotes the reaction [lipopolysaccharide, Escherichia coli O111 B4 results in increased secretion of TNF protein] (PMID 15060681)
- Indomethacin promotes the reaction [Zymosan results in increased expression of TNF protein] (PMID 11301049)
- [Water deficiency co-treated with NG-Nitroarginine Methyl Ester co-treated with Indomethacin co-treated with Iohexol] results in increased expression of TNF mRNA (PMID 38705399)
- TNFRSF1A protein affects the susceptibility to Indomethacin (PMID 15138204)
- Indomethacin inhibits the reaction [allyl isothiocyanate results in increased activity of TRPA1 protein] (PMID 27735854)
- allylpyrocatechol inhibits the reaction [Indomethacin results in decreased expression of VEGFA protein] (PMID 18431645)
- VIM protein affects the susceptibility to [Acetylcholine co-treated with Cyclic GMP co-treated with Indomethacin] (PMID 11588525)
- VIM protein affects the susceptibility to [Acetylcholine co-treated with Indomethacin] (PMID 11588525)
- allylpyrocatechol inhibits the reaction [Indomethacin results in decreased expression of VWF protein] (PMID 18431645)

Effects on cell and tissue processes:
- [BMP7 protein co-treated with INS1 protein co-treated with Triiodothyronine co-treated with 1-Methyl-3-isobutylxanthine co-treated with Dexamethasone co-treated with Indomethacin] results in increased adipose tissue development, in Mesenchymal Stem Cells, Cell Line (PMID 33091441)
- Calcitriol inhibits the reaction [Indomethacin results in increased adipose tissue development], in Bone Marrow, Stromal Cells, Cells, Cultured (PMID 9564879)
- Calcitriol inhibits the reaction [Indomethacin results in increased adipose tissue development], in Bone Marrow, Stromal Cells, Cell Line (PMID 9564879)
- Indomethacin results in increased adipose tissue development, in Bone Marrow, Stromal Cells, Cells, Cultured (PMID 9564879)
- Indomethacin results in increased adipose tissue development, in Bone Marrow, Stromal Cells, Cell Line (PMID 9564879)
- Berberine promotes the reaction [[Water deficiency co-treated with NG-Nitroarginine Methyl Ester co-treated with Indomethacin co-treated with Iohexol] results in increased autophagosome], in Kidney (PMID 38705399)
- [Water deficiency co-treated with NG-Nitroarginine Methyl Ester co-treated with Indomethacin co-treated with Iohexol] results in increased autophagosome, in Kidney (PMID 38705399)
- [[Water deficiency co-treated with NG-Nitroarginine Methyl Ester co-treated with Indomethacin co-treated with Iohexol] results in increased autophagy] which results in increased autophagosome, in Kidney (PMID 38705399)
- [Water deficiency co-treated with NG-Nitroarginine Methyl Ester co-treated with Indomethacin co-treated with Iohexol] results in increased autophagy, in Kidney (PMID 38705399)
- Indomethacin inhibits the reaction [Acetic Acid results in increased behavioral response to acetic acid induced pain] (PMID 21372527)
- Indomethacin results in decreased behavioral response to acetic acid induced pain, in Body Regions (PMID 15619576, 36736112)
- Indomethacin inhibits the reaction [phenylbenzoquinone results in increased behavioral response to chemical pain] (PMID 9777656)
- Indomethacin inhibits the reaction [Spider Venoms results in increased behavioral response to pain], in Foot (PMID 30261224)
- Indomethacin affects bile acid metabolic process, in Liver (PMID 38815664)
- Indomethacin affects bile acid metabolic process, in Cecum (PMID 38815664)
- [Indomethacin affects bile acid metabolic process] which results in decreased abundance of Bile Acids and Salts, in Liver (PMID 38815664)
- [Indomethacin affects bile acid metabolic process] which results in decreased abundance of Cholic Acid, in Liver (PMID 38815664)
- [Indomethacin affects bile acid metabolic process] which results in decreased abundance of muricholic acid, in Liver (PMID 38815664)
- [Indomethacin affects bile acid metabolic process] which results in decreased abundance of Taurocholic Acid, in Liver (PMID 38815664)
- [Indomethacin affects bile acid metabolic process] which results in decreased abundance of tauromuricholic acid, in Liver (PMID 38815664)
- [Indomethacin affects bile acid metabolic process] which results in increased abundance of Bile Acids and Salts, in Cecum (PMID 38815664)
- [INS1 protein co-treated with Triiodothyronine co-treated with Dexamethasone co-treated with 1-Methyl-3-isobutylxanthine co-treated with Indomethacin] results in increased brown fat cell differentiation, in Adipose Tissue, White, Stromal Cells, Cells, Cultured (PMID 25761413)
- Resveratrol affects the reaction [[INS1 protein co-treated with Triiodothyronine co-treated with Dexamethasone co-treated with 1-Methyl-3-isobutylxanthine co-treated with Indomethacin] results in increased brown fat cell differentiation], in Adipose Tissue, White, Stromal Cells, Cells, Cultured (PMID 25761413)
- Indomethacin results in decreased cell population proliferation, in Intestine, Small, Epithelial Cells (PMID 17420946)
- [BMP7 protein co-treated with INS1 protein co-treated with Triiodothyronine co-treated with 1-Methyl-3-isobutylxanthine co-treated with Dexamethasone co-treated with Indomethacin co-treated with Nicotine] results in increased cellular metabolic process, in Mesenchymal Stem Cells, Cell Line (PMID 33091441)
- Indomethacin promotes the reaction [sodium arsenite affects cellular response to sodium arsenite], in Connective Tissue Cells, Cell Line (PMID 8836877)
- Indomethacin promotes the reaction [sodium arsenite affects cellular response to stress], in Connective Tissue Cells, Cell Line (PMID 8836877)
- Berberine inhibits the reaction [[[Water deficiency co-treated with NG-Nitroarginine Methyl Ester co-treated with Indomethacin co-treated with Iohexol] affects creatinine metabolic process] which results in increased abundance of Creatine], in Urine (PMID 38705399)
- [Water deficiency co-treated with NG-Nitroarginine Methyl Ester co-treated with Indomethacin co-treated with Iohexol] affects creatinine metabolic process, in Serum (PMID 38705399)
- [Water deficiency co-treated with NG-Nitroarginine Methyl Ester co-treated with Indomethacin co-treated with Iohexol] affects creatinine metabolic process, in Urine (PMID 38705399)
- [[Water deficiency co-treated with NG-Nitroarginine Methyl Ester co-treated with Indomethacin co-treated with Iohexol] affects creatinine metabolic process] which results in increased abundance of Creatine, in Serum (PMID 38705399)
